Pathway figure: Autophagy Induction as a Host-Directed Therapeutic Strategy against Mycobacterium tuberculosis Infection
Paper: Autophagy Induction as a Host-Directed Therapeutic Strategy against Mycobacterium tuberculosis Infection. Harresh Adikesavalu, et al. Medicina (Kaunas). 2021 Jun;57(6):522. PMC8224563, F1
Automatic matches of the figure's words to Homo sapiens gene names (unchecked): TSC2, TSC1, ATG14, UVRAG, ATG13, ULK1, ULK2, ATG101, SIRT3, SIRT1, OPTN, P2RX7

Caption: Regulatory mechanism of autophagy pathway and potential targets ofdifferent host directed therapeutic drugs. (): Activation, ():inhibition, (): Drug induced activation, (): Drug induced inhibition, (): Upregulation, (): Downregulation, (): Drug induced upregulation, (): Blocks activation process, Numbers in blue boxes indicate drug induced activation of the following processes—1: Increased autophagosome formation (SMER 18 & 28, nortriptyline); 2: AMPK activation: (AICAR, ornithine, metformin, statins); 3: TFEB signaling upregulation (GSK4112, GW7647, trehalose, Wy14643, honokiol, ambroxol); 4: SIRT 1, 3 activator (SRT 1720, resveratrol, honokiol); 5: Ca2+—AMPK signaling (GABA, vitamin D, soyabean lectin, isoniazid, pyrazinamide, calcimycin); 6: mTOR inhibition (Rapamycin, evorilimus, nitazoxanide); 7: LL-37 induced expression (Vitamin D, Interferon-γ, 4-phenylbutyrate); 8: Increased ROS production (Imiquimod); 9: PI3K/Akt/mTOR pathway inhibition (Baicalin, imatinib, nilotinib, ibrutinib, bazedoxifene); 10: Autophagic flux induction (Pasakbumin A, fluoxetine); 11: ER stress mediated autophagy induction (Thiostrepton); 12: Depletion of p38 MAPK mediated autophagy activation via p38IP and mATG9 (Gefitnib); 13: Autophagy genes (ATG16L1 and LC3) upregulation (Loperamide); 14: AMPK activation via inositol signaling pathway (Carbamazepine); 15: mTOR independent autophagy formation via ATG 12 (Valproic acid); 16: Slow autophagic flux and increased lysozyme acidification (Prochlorperazine edisylate), Alphabets (A-H) describes the different pathways—A: mTORC1/ULK/ATG13/FIP200 dependent pathway, B: AMPK/TSC/mTORC1 dependent pathway, C: PI3KC1a/Akt/TSC/mTORC1 dependent pathway, D: Rag/mTORC1 dependent pathway, E: mTOR independent Ca2+/calpain pathway, F: mTOR independent inositol signalling pathway, G: mTOR independent JNK1/Beclin1/PI3KC3 pathway, H: mTOR independent cAMP/Ins(1,4,5)P3 pathway, AMBRA1: Activating molecule in BECN1 regulated autophagy protein 1, AMPK: AMP-activated protein kinase, ATG: Autophagy-related genes or proteins, Ca2+: Calcium ions, CaMKKβ: Ca2+/calmodulin-dependent protein kinase kinase β, cAMP/Ins(1,4,5)P3: Cyclic adenosine monophosphate/inositol (1,4,5)-trisphosphate, cGAS-STING: Cyclic GMP-AMP Synthase—simulator of interferon genes, FIP200: focal adhesion kinase family-interacting protein of 200 kDa, JNK1: c-Jun N-terminal kinase 1, LC3: Microtubule associated protein 1 (MAP1) light chain 3, LL-37: Human cathelicidin, NAD+/NADH: Nicotinamide adenine dinucleotide (NAD) + hydrogen (H), NBR1: Neighbor of BRCA1 gene 1, NDP52: Nuclear domain 10 protein 52, NOS: Nitric oxide synthase, OPTN: Optineurin, PE: phosphatidylethanolamine, PI3KC3 complex: Class III phosphatidylinositol 3-kinase (PI3K) complex, PI3KC1a/Akt/TSC/mTORC1: Class 1a phosphoinositide 3-kinase/protein kinase B/tuberous sclerosis complex/mTORC1, PI3P: Phosphatidylinositol 3-phosphate, PIP2: Phosphatidylinositol bisphosphate, PPARα: Peroxisome proliferation factor-activated receptor α, PPARGC1A: Peroxisome proliferator-activated receptor gamma coactivator 1-alpha, P2RX7: Purinergic Receptor 7, ROS: Reactive oxygen species, Rag/mTORC1: Ras-related GTP-binding protein/mammalian target of rapamycin complex 1, SIRT: Sirtuin protein, TFEB: Transcription factors EB, ULK1/2: UNC-51-Like Ser/Thr kinase, VPS: Vacuolar protein sorting, WIPI2: WD repeat domain phosphoinositide-interacting protein 2.
